Levetiracetam Action Pathway (PW126680)

Organism: Homo sapiens
Category: Drug Action

Summary
Levetiracetam is an oral anticonvulsant agent used as an adjunct medication to manage partial onset, myoclonic, and generalized tonic-clonic seizures in patients with epilepsy. The exact mechanism through which levetiracetam exerts its anti-epileptic effects is unclear, but is thought to be unique amongst other anti-epileptic medications. Current knowledge suggests that levetiracetam’s binding to synaptic vesicle protein 2A (SV2A) is a key driver of its action. SV2A is a membrane-bound protein that is found on synaptic vesicles and is ubiquitous throughout the CNS - it appears to play a role in vesicle exocytosis and in the modulation of synaptic transmission by increasing the available number of secretory vesicles available for neurotransmission. Stimulation of pre-synaptic SV2A by levetiracetam may inhibit neurotransmitter release, but this action does not appear to affect normal neurotransmission. This has led to the suggestion that levetiracetam exclusively modulates the function of SV2A only under pathophysiological conditions. Levetiracetam can also inhibit the N-type voltage gated calcium channel in the presynaptic membrane. This prevents the influx of calcium ions into the presynaptic neurons. Calcium is also responsible for triggering the release of glutamate via exocytosis. Lower levels of calcium in the presynaptic neuron, decreases neurotransmitter release. By inhibiting the release of excitatory neurotransmitters like glutamate, the activation of excitatory receptors such a AMPA and NMDA glutamate receptors are reduced. These receptors allow the influx of cations like sodium and calcium ions into the post-synaptic cell when activated. Cation influx would ultimately lead to depolarization and excitation of the post synaptic neuron. If there is less glutamate released into the synapse, less AMPA and NMDA receptors are activated and the post synaptic neurons are less likely to become depolarized. Levetiracetam has also been shown to indirectly affect GABAergic neurotransmission (despite having no direct effect on GABAergic or glutamatergic receptors). The most common side effects of levetiracetam are neurobehavioral, like somnolence, fatigue, mood swings, headache, agitation, irritability, aggression, depression, memory loss, confusion, paresthesia, the decline in cognition and increased suicide risk. Most of the time, side effects are mild. About 1% of patients experience serious side effects like psychosis, hallucinations, and suicidal thoughts. These side effects are more common in the first month of treatment but can develop during treatment and improve once the drug is discontinued. Dose reduction is associated with improvement in behavioral problems.

Proteins
Glutamate [NMDA] receptor subunit epsilon-2 (GRIN2B, Q13224); Glutamate [NMDA] receptor subunit 3A (GRIN3A, Q8TCU5); Glutamate [NMDA] receptor subunit epsilon-4 (GRIN2D, O15399); Glutamate [NMDA] receptor subunit epsilon-3 (GRIN2C, Q14957); Glutamate [NMDA] receptor subunit 3B (GRIN3B, O60391); Glutamate [NMDA] receptor subunit zeta-1 (GRIN1, Q05586); Voltage-dependent N-type calcium channel subunit alpha-1B (CACNA1B, Q00975); Voltage-dependent calcium channel subunit alpha-2/delta-2 (CACNA2D2, Q9NY47); Voltage-dependent L-type calcium channel subunit beta-4 (CACNB4, O00305); Voltage-dependent L-type calcium channel subunit beta-1 (CACNB1, Q02641); Glutamate [NMDA] receptor subunit epsilon-1 (GRIN2A, Q12879); Sodium channel protein type 10 subunit alpha (SCN10A, Q9Y5Y9); Sodium channel subunit beta-1 (SCN1B, Q07699); Vesicular glutamate transporter 1 (SLC17A7, Q9P2U7); Synaptic vesicle glycoprotein 2A (SV2A, Q7L0J3)

Compounds and other labels in the diagram
Ammonium; Calcium; L-Glutamine; Levetiracetam; Sodium; Water

References
PMID 29763065